phenylglycine N-acetyltransferase
KEGG ortholog K28317
Symbol: natA
EC: 2.3.1.331
